EC 2.7.11.13: protein kinase C (BRENDA) (part 7 of 10)
Source tissue in Rattus norvegicus: brain [Ono 1988a, Ono 1988b, Ono 1989, Gu 2003, Curia 2007, Popp 2006, Beaudry 2006, Sampson 2006, Kim 2008, Hansson 2010]; brain (in adult brain, the relative activities of alpha-, beta I-, beta II-, and gamma-subspecies are roughly 16%, 8%, 55%, and 21%) [Kikkawa 1987]; liver [Morrice 1994, Sampson 2006]; pineal gland [Choi 2004]; kidney [Beltowski 2004]; renal cortex [Beltowski 2004]; artery (pulmonary) [Barman 2004]; blood vessel (arterial pulmonary) [Barman 2004]; lung [Barman 2004, Ranganathan 2004]; smooth muscle (pulmonary arterial) [Barman 2004]; cell culture [Duran 2004]; brain (isozyme-specific and developmental stage-specific alterations in brain PKC following exposure to a polychlorinated biphenyl mixture) [Yang 2003]; cerebellum (ontogenetic isozyme profiling) [Yang 2003]; hippocampus (ontogenetic isozyme profiling) [Yang 2003]; astrocyte (primary, cortical) [Hung 2005]; RBA-2 cell (cultured type-2 astrocyte cell line) [Hung 2005]; cerebellum (granule cells) [Geeraert 2003]; granule cell (primary) [Geeraert 2003]; PC-12 cell (PKCalpha) [Geeraert 2003]; intestine [Helliwell 2003]; jejunum [Helliwell 2003]; smooth muscle cell (pulmonary cell line) [Ranganathan 2004]; corpus striatum [Johnson 2005, Tsuda 2003]; central nervous system [Tsuda 2003]; nerve [Tsuda 2003]; commercial preparation (purified PKC from brain) [Gu 2003]; hematopoietic cell [Gu 2003]; cardiac myocyte (expression of several isozymes) [Bayer 2003]; heart [Bayer 2003]; left ventricle [Bayer 2003]; hippocampus [Larsen 2004]; neuron (acutely dissociated CA1 neurons in non-excitotoxic ischemia) [Larsen 2004]; neuron [Curia 2007]; cerebellum (isozymes alpha, betaI, betaII, gamma, delta, epsilon, lambda, eta, theta, and zeta) [Popp 2006]; granule cell (primary cerebellar, cultured) [Popp 2006]; epithelium [Villanueva-Garcia 2007]; fibroblast (primary from fetal lung) [Villanueva-Garcia 2007]; lung (fetal, isozymes PKCalpha, PKCepsilon, PKCmy, and PKCzeta, isozyme PKCalpha is localized in the cuboidal epithelium and in mesenchyme) [Villanueva-Garcia 2007]; developmental expression patterns of isozymes PKCalpha, PKCepsilon, PKCmy, and PKCzeta [Villanueva-Garcia 2007]; cell culture (NIH/hIR/rIRS1cells) [Nawaratne 2006]; adipocyte [Sampson 2006]; adipose tissue [Sampson 2006]; cell culture (primary) [Sampson 2006]; fibroblast [Sampson 2006]; H4IIE cell [Sampson 2006]; hepatoma cell (constitutively active isozyme PKCdelta) [Sampson 2006]; myotube (isozyme PKCbetaII) [Sampson 2006]
Source tissue in Rattus norvegicus: skeletal muscle (isozyme PKCtheta is decreased in obese patients' skeletal muscle) [Sampson 2006]; white muscle (increased expresison of isozyme PKCtheta in insulin-resistant rats) [Sampson 2006]; skeletal muscle [Waraich 2008]; astrocyte [Weng 2008, Vargas-Lopes 2011]; RBA-2 cell [Weng 2008]; cerebral cortical neuron [Jajoo 2008]; PC-12 cell [Jajoo 2008]; pheochromocytoma cell [Jajoo 2008]; primary culture [Jajoo 2008]; hepatocyte [Baldanzi 2010]; HTC cell [Baldanzi 2010]; cardiomyocyte [Kwak 2010]; H9c2 cell [Kwak 2010]; stomach [Nakamura 2010]; retinal pigment epithelial cell [Parrales 2010]; HEK-293 cell [Jiang 2010]; cerebral cortex [Vargas-Lopes 2011]; hippocampus (hippocampal pyramidal neurons) [Williams 2015]
Post-translational modification in Rattus norvegicus: phosphoprotein (isozymes alpha, delta, and epsilon require trans- and autophosphorylation for activity) [Bayer 2003]
Variants in Rattus norvegicus: D116A (site-directed mutagenesis, isozyme PKCgamma domain C1B mutant shows unaltered activity) [Ananthanarayanan 2003]; D55A (site-directed mutagenesis, isozyme PKCalpha and PKCgamma mutants show unaltered activity and ligand binding, isozyme PKCalpha shows enhanced activation by phospholipids) [Ananthanarayanan 2003]; W58A (site-directed mutagenesis, isozyme PKCgamma domain C1A mutant shows impaired binding of phorbol 12-myristate 13-acetate and diacylglycerol) [Ananthanarayanan 2003]; Y123A (site-directed mutagenesis, isozyme PKCgamma domain C1B mutant shows impaired binding of phorbol 12-myristate 13-acetate and diacylglycerol) [Ananthanarayanan 2003]; K368A (a dominant-negative mutant of PKCalpha) [Beaudry 2006]; specific modulation of apoptosis and Bcl-xL phosphorylation in recombinant yeast by isozymes PKCepsilon and PKCzeta [Saraiva 2006]; Y123W (the mutation in the C1 domain of PKC leads to measurable changes upon membrane binding) [Dries 2008]; DELTA621-622 deletion of two residues in the AGC linker that passes through the cleft of the C1B domain (DELTA621–622) results in a 2fold decrease in the concentration of phorbol 12-myristate 13-acetate required to mediate half-maximal translocation [Leonard 2011]; F629D within the NFD helix, mutant F629D and mutant F633D lead to 2- to 5fold decrease in EC50 for phorbol 12-myristate 13-acetate induced translocation [Leonard 2011]; F633D within the NFD helix, mutant F629D and mutant F633D lead to 2- to 5fold decrease in EC50 for phorbol 12-myristate 13-acetate induced translocation [Leonard 2011]; L125D mutation of Leu125 in the C1B domain, which is part of the C1B clamp interface, increases EC50 for phorbol 12-myristate 13-acetate induced translocation more than 10fold [Leonard 2011]; L358D mutation of residues in the hydrophobic interface between the kinase N lobe and the C1B domain (L358D, L367D, Y422D, Y430D) results in 5- to 14fold decrease in the EC50 for phorbol 12-myristate 13-acetate induced translocation [Leonard 2011]; L367D mutation of residues in the hydrophobic interface between the kinase N lobe and the C1B domain (L358D, L367D, Y422D, Y430D) results in 5- to 14fold decrease in the EC50 for phorbol 12-myristate 13-acetate induced translocation [Leonard 2011]; Y422D mutation of residues in the hydrophobic interface between the kinase N lobe and the C1B domain (L358D, L367D, Y422D, Y430D) results in 5- to 14fold decrease in the EC50 for phorbol 12-myristate 13-acetate induced translocation [Leonard 2011]
Variants in Rattus norvegicus: Y430D mutation of residues in the hydrophobic interface between the kinase N lobe and the C1B domain (L358D, L367D, Y422D, Y430D) results in 5- to 14fold decrease in the EC50 for phorbol 12-myristate 13-acetate induced translocation [Leonard 2011]
Subunits in Rattus norvegicus: x * 64000, SDS-PAGE [Ono 1989]; x * 116000 [Morrice 1994]; x * 78000-80000, PKC betaII, SDS-PAGE [Helliwell 2003]; x * 82000, isozyme PKCalpha, SDS-PAGE [Beaudry 2006]; monomer [Leonard 2011]
Molecular weight in Rattus norvegicus: 64000 Da (x * 64000, SDS-PAGE) [Ono 1989]; 116000 Da (x * 116000) [Morrice 1994]; 82000 Da (x * 82000, isozyme PKCalpha, SDS-PAGE) [Beaudry 2006]; 78000 SDS-PAGE [Leonard 2011]
pH optimum in Rattus norvegicus: 7.4 (assay at) [Choi 2004, Ananthanarayanan 2003, Larsen 2004, Beaudry 2006]; 7.5 (assay at) [Gu 2003, Mahmmoud 2007, Jiang 2010]
Temperature optimum in Rattus norvegicus: 30 °C (assay at) [Choi 2004, Gu 2003, Jiang 2010]; 22 °C (assay at room temperature) [Ananthanarayanan 2003]; 37 °C (assay at) [Ranganathan 2004, Beaudry 2006]; 36 °C (assay at) [Larsen 2004]; 24 °C (assay at) [Mahmmoud 2007]
Crystal structure in Rattus norvegicus: crystal structure of PKC-delta C2 domain. Structural elements unique to this C2 domain include a helix and a protruding beta hairpin which may contribute basic sequences to a membrane-interaction site [Pappa 1998]; crystal structure of full-length protein kinase C bII is determined at 4.0 A. The C1B domain clamps the NFD helix in a low activity conformation, which is reversed upon membrane binding. A low-resolution solution structure of the closed conformation of PKCbII is derived from small-angle X-ray scattering [Leonard 2011]
Cloning in Rattus norvegicus: cDNA cloning of an alternative splicing variant of protein kinase C delta, expression of truncated form of PKC deltaIII fused to green fluorescent protein in CHO-K1 cells [Ueyama 2000]; expressed in COS 7 cells [Ono 1988b]; expression in COS cells [Dekker 1992]; expression of full-length isozymes PKCalpha and PKCgamma in Spodoptera frugiperda Sf9 cells using the baculovirus infection system, expression of His-tagged isolated isozymes PKCalpha and PKCgamma domains C1 in Escherichia coli strain BL21(DE3) [Ananthanarayanan 2003]; expression of isozyme PKCbetaI in HEK-293 cells, and co-expression with dopamine transporter significantly enhancing the amphetamine-stimulated dopamine efflux [Johnson 2005]; expression of isozyme PKCdelta in Saccharomyces cerevisiae, subcloning in Escherichia coli [Saraiva 2006]; co-expression of PKC isozymes and insulin in HEK-293 or CHO cells, interaction analysis, overview [Sampson 2006]; expressed in HEK-293 cells [Kim 2008]; expressed in COS-7 cells [Fornes 2008, Lee 2008]; expressed in Escherichia coli [Jiang 2010]; expressed in Sf9 cells as a GST-fusion protein [Leonard 2011]; expressed in Escherichia coli Rosetta 2(DE3)pLysS cells [Cole 2015]
Purification in Rattus norvegicus: partial [Ono 1988b]; isozyme PKC betaII from jejunal loops [Helliwell 2003]; recombinant full-length isozymes PKCalpha and PKCgamma from Sf9 cells by ion exchange chromatography, recombinant His-tagged isolated isozymes PKCalpha and PKCgamma domains C1 from Escherichia coli strain BL21(DE3) inclusion bodies by nickel affinity chromatography [Ananthanarayanan 2003]; isozymes partially from primary cerebellar granule cells, Tris buffer leads to degradation of the proteins [Popp 2006]; protein A Sepharose column chromatography [Baldanzi 2010]; anion-exchange chromatography and gel filtration [Leonard 2011]; HisTrap Ni2+ affinity column chromatography and Superdex 200 gel filtration [Cole 2015]
Names used in Rattus norvegicus: protein kinase C, alpha type [Nishizuka 1988, Ono 1988a, Kikkawa 1987]; PKC deltaIII [Ueyama 2000]; protein kinase C delta [Ueyama 2000]; protein kinase C, delta type [Ueyama 2000, Kurkinen 2000, Pappa 1998, Garcia-Paramio 1998, Ono 1988b, Ono 1987]; PKCdelta [Kurkinen 2000]; protein kinase Cdelta [Kurkinen 2000]; protein kinase C, epsilon type [Ono 1988b, Ono 1987]; protein kinase C, zeta type [Ono 1988b, Ono 1987, Ono 1989]; protein kinase C-like 1 [Mukai 1994, Morrice 1994]; PAK-1 [Morrice 1994]; protein kinase C, eta type [Dekker 1992]; protein kinase C-eta [Dekker 1992]; PKC [Choi 2004, Beltowski 2004, Barman 2004, Duran 2004, Yang 2003, Hung 2005, Geeraert 2003, Ananthanarayanan 2003, Johnson 2005, Gu 2003, Bayer 2003, Larsen 2004, Curia 2007, Popp 2006, Beaudry 2006, Villanueva-Garcia 2007, Saraiva 2006, Nawaratne 2006, Sampson 2006, Kim 2008, Fornes 2008, Dries 2008, Weng 2008, Jajoo 2008, Nakamura 2010]; PKC [Parrales 2010, Jiang 2010, Vargas-Lopes 2011, Williams 2015]; PKC betaII [Helliwell 2003, Leonard 2011]; protein kinase C betaII [Helliwell 2003]; PKCalpha [Ranganathan 2004, Martin 2012]; protein kinase Calpha [Ranganathan 2004]; protein kinase-C [Curia 2007]; PKC-zeta (isozyme) [Lee 2008]; protein kinase C-zeta (isozyme) [Lee 2008]; PKC-delta [Waraich 2008]; protein kinase C-delta [Waraich 2008]; C1Bbeta (C1 domain of PKC) [Dries 2008]; PKCdelta (isoform) [Baldanzi 2010, Cole 2015]; PKCepsilon (isoform) [Baldanzi 2010, Hansson 2010]; PKC delta (isoform) [Kwak 2010]; protein kinase epsilon (isoform) [Hansson 2010]; PKCalpha (isoform) [Parrales 2010, Cole 2015]; PKCbetaI (isoform) [Parrales 2010]; PKCbetaII (isoform) [Parrales 2010]; PKCgamma (isoform) [Parrales 2010]; delta protein kinase C [Qvit 2016]; deltaPKC [Qvit 2016]

References:
[Nishizuka 1988] Nishizuka, Y. The molecular heterogeneity of protein kinase C and its implications for cellular regulation (1988), Nature, 334, 661-665.
[Ono 1988a] Ono, Y.; Fujii, T.; Igarashi, K.; Kikkawa, U.; Ogita, K.; Nishizuka, Y. Nucleotide sequences of cDNAs for alpha and gamma subspecies of rat brain protein kinase C (1988), Nucleic Acids Res., 16, 5199-5200.
[Kikkawa 1987] Kikkawa, U.; Ogita, K.; Ono, Y.; Asaoka, Y.; Shearman, M.S.; Fujii, T.; Ase, K.; Sekiguchi, K.; Igarashi, K.; Nishizuka, Y. The common structure and activities of four subspecies of rat brain protein kinase C family (1987), FEBS Lett., 223, 212-216.
[Ueyama 2000] Ueyama, T.; Ren, Y.; Ohmori, S.; Sakai, K.; Tamaki, N.; Saito, N. cDNA cloning of an alternative splicing variant of protein kinase C delta (PKC deltaIII), a new truncated form of PKCdelta, in rats (2000), Biochem. Biophys. Res. Commun., 269, 557-563.
[Kurkinen 2000] Kurkinen, K.M.; Keinanen, R.A.; Karhu, R.; Koistinaho, J. Genomic structure and chromosomal localization of the rat protein kinase Cdelta-gene (2000), Gene, 242, 115-123.
[Pappa 1998] Pappa, H.; Murray-Rust, J.; Dekker, L.V.; Parker, P.J.; McDonald, N.Q. Crystal structure of the C2 domain from protein kinase C-delta (1998), Structure, 6, 885-894.
[Garcia-Paramio 1998] Garcia-Paramio, P.; Cabrerizo, Y.; Bornancin, F.; Parker, P.J. The broad specificity of dominant inhibitory protein kinase C mutants infers a common step in phosphorylation (1998), Biochem. J., 333, 631-636.
[Ono 1988b] Ono, Y.; Fujii, T.; Ogita, K.; Kikkawa, U.; Igarashi, K.; Nishizuka, Y. The structure, expression, and properties of additional members of the protein kinase C family (1988), J. Biol. Chem., 263, 6927-6932.
[Ono 1987] Ono, Y.; Fujii, T.; Ogita, K.; Kikkawa, U.; Igarashi, K.; Nishizuka, Y. Identification of three additional members of rat protein kinase C family: delta-, epsilon- and zeta-subspecies (1987), FEBS Lett., 226, 125-128.
[Ono 1989] Ono, Y.; Fujii, T.; Ogita, K.; Kikkawa, U.; Igarashi, K.; Nishizuka, Y. Protein kinase C zeta subspecies from rat brain: its structure, expression, and properties (1989), Proc. Natl. Acad. Sci. USA, 86, 3099-3103.
[Mukai 1994] Mukai, H.; Ono, Y. A novel protein kinase with leucine zipper-like sequences: its catalytic domain is highly homologous to that of protein kinase C (1994), Biochem. Biophys. Res. Commun., 199, 897-904.
[Morrice 1994] Morrice, N.A.; Gabrielli, B.; Kemp, B.E.; Wettenhall, R.E. A cardiolipin-activated protein kinase from rat liver structurally distinct from the protein kinases C (1994), J. Biol. Chem., 269, 20040-20046.
[Dekker 1992] Dekker, L.V.; Parker, P.J.; McIntyre, P. Biochemical properties of rat protein kinase C-eta expressed in COS cells (1992), FEBS Lett., 312, 195-199.
[Choi 2004] Choi, B.H.; Chae, H.D.; Park, T.J.; Oh, J.; Lim, J.; Kang, S.S.; Ha, H.; Kim, K.T. Protein kinase C regulates the activity and stability of serotonin N-acetyltransferase (2004), J. Neurochem., 90, 442-454.
[Beltowski 2004] Beltowski, J.; Marciniak, A.; Jamroz-Wisniewska, A.; Borkowska, E.; Wojcicka, G. Bidirectional regulation of renal cortical Na+,K+-ATPase by protein kinase C (2004), Acta Biochim. Pol., 51, 757-772.
[Barman 2004] Barman, S.A.; Zhu, S.; White, R.E. Protein kinase C inhibits BKCa channel activity in pulmonary arterial smooth muscle (2004), Am. J. Physiol., 286, L149-155.
[Duran 2004] Duran, M.J.; Pierre, S.V.; Carr, D.L.; Pressley, T.A. The isoform-specific region of the Na,K-ATPase catalytic subunit: role in enzyme kinetics and regulation by protein kinase C (2004), Biochemistry, 43, 16174-16183.
[Yang 2003] Yang, J.H.; Derr-Yellin, E.C.; Kodavanti, P.R. Alterations in brain protein kinase C isoforms following developmental exposure to a polychlorinated biphenyl mixture (2003), Brain Res. Mol. Brain Res., 111, 123-135.
[Hung 2005] Hung, A.C.; Chu, Y.J.; Lin, Y.H.; Weng, J.Y.; Chen, H.B.; Au, Y.C.; Sun, S.H. Roles of protein kinase C in regulation of P2X7 receptor-mediated calcium signalling of cultured type-2 astrocyte cell line, RBA-2 (2005), Cell. Signal., 17, 1384-1396.
[Geeraert 2003] Geeraert, V.; Dupont, J.L.; Grant, N.J.; Huvet, C.; Chasserot-Golaz, S.; Janoshazi, A.; Procksch, O.; de Barry, J. F-actin does not modulate the initial steps of the protein kinase C activation process in living nerve cells (2003), Exp. Cell Res., 289, 222-236.
[Helliwell 2003] Helliwell, P.A.; Rumsby, M.G.; Kellett, G.L. Intestinal sugar absorption is regulated by phosphorylation and turnover of protein kinase C betaII mediated by phosphatidylinositol 3-kinase- and mammalian target of rapamycin-dependent pathways (2003), J. Biol. Chem., 278, 28644-28650.
[Ananthanarayanan 2003] Ananthanarayanan, B.; Stahelin, R.V.; Digman, M.A.; Cho, W. Activation mechanisms of conventional protein kinase C isoforms are determined by the ligand affinity and conformational flexibility of their C1 domains (2003), J. Biol. Chem., 278, 46886-46894.
[Ranganathan 2004] Ranganathan, S.; Liu, C.X.; Migliorini, M.M.; Von Arnim, C.A.; Peltan, I.D.; Mikhailenko, I.; Hyman, B.T.; Strickland, D.K. Serine and threonine phosphorylation of the low density lipoprotein receptor-related protein by protein kinase Calpha regulates endocytosis and association with adaptor molecules (2004), J. Biol. Chem., 279, 40536-40544.
[Johnson 2005] Johnson, L.A.; Guptaroy, B.; Lund, D.; Shamban, S.; Gnegy, M.E. Regulation of amphetamine-stimulated dopamine efflux by protein kinase C beta (2005), J. Biol. Chem., 280, 10914-10919.
[Tsuda 2003] Tsuda, K.; Tsuda, S.; Nishio, I. Role of protein kinase C in the regulation of acetylcholine release in the central nervous system of spontaneously hypertensive rats (2003), J. Cardiovasc. Pharmacol., 41 Suppl 1, S57-60.
[Gu 2003] Gu, J.L.; Lu, W.; Xia, C.; Wu, X.; Liu, M. Regulation of hematopoietic-specific G-protein Galpha15 and Galpha16 by protein kinase C (2003), J. Cell. Biochem., 88, 1101-1111.
[Bayer 2003] Bayer, A.L.; Heidkamp, M.C.; Patel, N.; Porter, M.; Engman, S.; Samarel, A.M. Alterations in protein kinase C isoenzyme expression and autophosphorylation during the progression of pressure overload-induced left ventricular hypertrophy (2003), Mol. Cell. Biochem., 242, 145-152.
[Larsen 2004] Larsen, G.A.; Berg-Johnsen, J.; Moe, M.C.; Vinje, M.L. Calcium-dependent protein kinase C activation in acutely isolated neurons during oxygen and glucose deprivation (2004), Neurochem. Res., 29, 1931-1937.
[Mahmmoud 2007] Mahmmoud, Y.A. Modulation of protein kinase C by curcumin; inhibition and activation switched by calcium ions (2007), Br. J. Pharmacol., 150, 200-208.
[Curia 2007] Curia, G.; Aracri, P.; Colombo, E.; Scalmani, P.; Mantegazza, M.; Avanzini, G.; Franceschetti, S. Phosphorylation of sodium channels mediated by protein kinase-C modulates inhibition by topiramate of tetrodotoxin-sensitive transient sodium current (2007), Br. J. Pharmacol., 150, 792-797.
[Popp 2006] Popp, R.L.; Velasquez, O.; Bland, J.; Hughes, P. Characterization of protein kinase C isoforms in primary cultured cerebellar granule cells (2006), Brain Res., 1083, 70-84.
[Beaudry 2006] Beaudry, H.; Gendron, L.; Guimond, M.O.; Payet, M.D.; Gallo-Payet, N. Involvement of protein kinase C alpha (PKC alpha) in the early action of angiotensin II type 2 (AT2) effects on neurite outgrowth in NG108-15 cells: AT2-receptor inhibits PKC alpha and p21ras activity (2006), Endocrinology, 147, 4263-4272.
[Villanueva-Garcia 2007] Villanueva-Garcia, D.; Wang, K.T.; Nielsen, H.C.; Ramadurai, S.M. Expression of specific protein kinase C (PKC) isoforms and ligand-specific activation of PKCalpha in late gestation fetal lung (2007), Exp. Lung Res., 33, 185-196.
[Saraiva 2006] Saraiva, L.; Silva, R.D.; Pereira, G.; Goncalves, J.; Corte-Real, M. Specific modulation of apoptosis and Bcl-xL phosphorylation in yeast by distinct mammalian protein kinase C isoforms (2006), J. Cell Sci., 119, 3171-3181.
[Nawaratne 2006] Nawaratne, R.; Gray, A.; Jorgensen, C.H.; Downes, C.P.; Siddle, K.; Sethi, J.K. Regulation of insulin receptor substrate 1 pleckstrin homology domain by protein kinase C: role of serine 24 phosphorylation (2006), Mol. Endocrinol., 20, 1838-1852.
[Sampson 2006] Sampson, S.R.; Cooper, D.R. Specific protein kinase C isoforms as transducers and modulators of insulin signaling (2006), Mol. Genet. Metab., 89, 32-47.
[Kim 2008] Kim, J.Y.; Park, C.S. Potentiation of large-conductance calcium-activated potassium (BK(Ca)) channels by a specific isoform of protein kinase C (2008), Biochem. Biophys. Res. Commun., 365, 459-465.
[Fornes 2008] Fornes, A.; Nunez, E.; Alonso-Torres, P.; Aragon, C.; Lopez-Corcuera, B. Trafficking properties and activity regulation of the neuronal glycine transporter GLYT2 by protein kinase C (2008), Biochem. J., 412, 495-506.
[Lee 2008] Lee, S.; Lynn, E.G.; Kim, J.A.; Quon, M.J. Protein kinase C-zeta phosphorylates insulin receptor substrate-1, -3, and -4 but not -2: isoform specific determinants of specificity in insulin signaling (2008), Endocrinology, 149, 2451-2458.
[Waraich 2008] Waraich, R.S.; Weigert, C.; Kalbacher, H.; Hennige, A.M.; Lutz, S.Z.; Haering, H.U.; Schleicher, E.D.; Voelter, W.; Lehmann, R. Phosphorylation of Ser357 of rat insulin receptor substrate-1 mediates adverse effects of protein kinase C-delta on insulin action in skeletal muscle cells (2008), J. Biol. Chem., 283, 11226-11233.
[Dries 2008] Dries, D.R.; Newton, A.C. Kinetic analysis of the interaction of the C1 domain of protein kinase C with lipid membranes by stopped-flow spectroscopy (2008), J. Biol. Chem., 283, 7885-7893.
[Weng 2008] Weng, J.Y.; Hsu, T.T.; Sun, S.H. Functional characterization of P2Y1 versus P2X receptors in RBA-2 astrocytes: elucidate the roles of ATP release and protein kinase C (2008), J. Cell. Biochem., 104, 554-567.
[Jajoo 2008] Jajoo, S.; Mukherjea, D.; Brewer, G.J.; Ramkumar, V. Pertussis toxin B-oligomer suppresses human immunodeficiency virus-1 Tat-induced neuronal apoptosis through feedback inhibition of phospholipase C-beta by protein kinase C (2008), Neuroscience, 151, 525-532.
[Baldanzi 2010] Baldanzi, G.; Alchera, E.; Imarisio, C.; Gaggianesi, M.; Dal Ponte, C.; Nitti, M.; Domenicotti, C.; van Blitterswijk, W.J.; Albano, E.; Graziani, A.; Carini, R. Negative regulation of diacylglycerol kinase theta mediates adenosine-dependent hepatocyte preconditioning (2010), Cell Death Differ., 17, 1059-1068.
[Kwak 2010] Kwak, H.J.; Park, K.M.; Choi, H.E.; Lim, H.J.; Park, J.H.; Park, H.Y. The cardioprotective effects of zileuton, a 5-lipoxygenase inhibitor, are mediated by COX-2 via activation of PKC delta (2010), Cell. Signal., 22, 80-87.
[Nakamura 2010] Nakamura, K.; Yokotani, K. Presynaptic BK type Ca(2+)-activated K(+) channels are involved in prostanoid TP receptor-mediated inhibition of noradrenaline release from the rat gastric sympathetic nerves (2010), Eur. J. Pharmacol., 629, 111-117.
[Hansson 2010] Hansson, M.J.; Morota, S.; Teilum, M.; Mattiasson, G.; Uchino, H.; Elmer, E. Increased potassium conductance of brain mitochondria induces resistance to permeability transition by enhancing matrix volume (2010), J. Biol. Chem., 285, 741-750.
[Parrales 2010] Parrales, A.; Palma-Nicolas, J.P.; Lopez, E.; Lopez-Colome, A.M. Thrombin stimulates RPE cell proliferation by promoting c-Fos-mediated cyclin D1 expression (2010), J. Cell. Physiol., 222, 302-312.
[Jiang 2010] Jiang, H.; Cheng, D.; Liu, W.; Peng, J.; Feng, J. Protein kinase C inhibits autophagy and phosphorylates LC3 (2010), Biochem. Biophys. Res. Commun., 395, 471-476.
[Leonard 2011] Leonard, T.A.; Rozycki, B.; Saidi, L.F.; Hummer, G.; Hurley, J.H. Crystal structure and allosteric activation of protein kinase C betaII (2011), Cell, 144, 55-66.
[Martin 2012] Martin, T.D.; Mitin, N.; Cox, A.D.; Yeh, J.J.; Der, C.J. Phosphorylation by protein kinase Calpha regulates RalB small GTPase protein activation, subcellular localization, and effector utilization (2012), J. Biol. Chem., 287, 14827-14836.
[Vargas-Lopes 2011] Vargas-Lopes, C.; Madeira, C.; Kahn, S.A.; Albino do Couto, I.; Bado, P.; Houzel, J.C.; De Miranda, J.; de Freitas, M.S.; Ferreira, S.T.; Panizzutti, R. Protein kinase C activity regulates D-serine availability in the brain (2011), J. Neurochem., 116, 281-290.
[Williams 2015] Williams, A.D.; Jung, S.; Poolos, N.P. Protein kinase C bidirectionally modulates Ih and hyperpolarization-activated cyclic nucleotide-gated (HCN) channel surface expression in hippocampal pyramidal neurons (2015), J. Physiol., 593, 2779-2792.
[Cole 2015] Cole, T.R.; Igumenova, T.I. Expression and purification of the N-terminal regulatory domain of protein kinase C for biophysical studies (2015), Protein Expr. Purif., 110, 14-21.
[Qvit 2016] Qvit, N.; Disatnik, M.H.; Sho, E.; Mochly-Rosen, D. Selective phosphorylation inhibitor of delta protein kinase C-pyruvate dehydrogenase kinase protein-protein interactions Application for myocardial injury in vivo (2016), J. Am. Chem. Soc., 138, 7626-7635 .